Complex: Glycine receptor (Glra2, Glrb)
Species: Rattus norvegicus
Database: CORUM
Functions: extracellular-glycine-gated chloride channel activity
Cell line: Retina
Purification: biophysical
Reference: PMID 17331993

Subunits (2):
- Glra2 (glycine receptor, alpha 2): Glycine receptor subunit alpha-2
- Glrb (glycine receptor, beta): Glycine receptor subunit beta
